Glycerophospholipid metabolism in Trichlorobacter lovleyi (strain ATCC BAA-1151 / DSM 17278 / SZ) (Geobacter lovleyi)

Class: Membrane lipid metabolism

Member: Glycerol-3-phosphate dehydrogenase [NAD(P)+], gene gpsA (Glov_0029), UniProt B3E9A1, EC 1.1.1.94
  dihydroxyacetone phosphate + NADH + H(+) => sn-glycerol 3-phosphate + NAD(+) [RHEA:11092]
  dihydroxyacetone phosphate + NADPH + H(+) => sn-glycerol 3-phosphate + NADP(+) [RHEA:11096]
  Location: Cytoplasm
  Function: Catalyzes the reduction of the glycolytic intermediate dihydroxyacetone phosphate (DHAP) to sn-glycerol 3-phosphate (G3P), the key precursor for phospholipid synthesis.
  Evidence for the pathway: by sequence model
